# Solute carrier organic anion transporter family member 3A1 (gene SLCO3A1, UniProt Q8HYW2, BMDBP01916)

Organism: Bos taurus
Type: enzyme
General function: Involved in transporter activity
Specific function: Mediates the Na(+)-independent transport of organic anions. Mediates transport of prostaglandins (PG) E1 and E2, thyroxine (T4), deltorphin II, BQ-123 and vasopressin.

## Associated metabolites
Thyroxine; Vasopressin; 5,6-Dihydroxyprostaglandin F1a; 5(6)-Epoxy Prostaglandin E1